Protein lipoylation via endogenous pathway in Sulfolobus acidocaldarius (strain ATCC 33909 / DSM 639 / JCM 8929 / NBRC 15157 / NCIMB 11770)

Class: Protein modification

Sub-pathway: protein N(6)-(lipoyl)lysine from octanoyl-[acyl-carrier-protein]
Step 2 of 2: Lipoyl synthase, gene lipA (Saci_0309), UniProt Q4JBV4, EC 2.8.1.8
  [[Fe-S] cluster scaffold protein carrying a second [4Fe-4S](2+) cluster] + N(6)-octanoyl-L-lysyl-[protein] + 2 oxidized [2Fe-2S]-[ferredoxin] + 2 S-adenosyl-L-methionine + 4 H(+) = [[Fe-S] cluster scaffold protein] + N(6)-[(R)-dihydrolipoyl]-L-lysyl-[protein] + 4 Fe(3+) + 2 hydrogen sulfide + 2 5'-deoxyadenosine + 2 L-methionine + 2 reduced [2Fe-2S]-[ferredoxin] [RHEA:16585]
  Cofactors: [4Fe-4S] cluster
  Location: Cytoplasm
  Evidence for the pathway: by sequence model
